Reaction: O2 + 2-Dehydro-D-glucose <-> H2O2 + 2-Dehydro-D-glucono-1,5-lactone (SABIO-RK)

Aspergillus niger: glucose oxidase (EC 1.1.3.4).
  - 2-Dehydro-D-glucose + O2 => 2-Dehydro-D-glucono-1,5-lactone + H2O2; rate law Michaelis-Menten; pH 5.6, 25 °C; Km(O2) 0.03 M, concentration(unknown compound) 1e-05 M, Vmax 50 M s^-1
  - O2 + 2-Dehydro-D-glucose => 2-Dehydro-D-glucono-1,5-lactone + H2O2; rate law Michaelis-Menten; Km(2-Dehydro-D-glucose) 0.04 M, Vmax 50 M s^-1, concentration(2-Dehydro-D-glucose) 0.01 to 0.1 M, concentration(unknown compound) 1e-05 M
  - O2 + 2-Dehydro-D-glucose => H2O2 + 2-Dehydro-D-glucono-1,5-lactone; rate law Michaelis-Menten; Vmax 15 M s^-1, Km(2-Dehydro-D-glucose) 0.025 M